# small regulatory RNA SgrS
KEGG ortholog K18506
Symbol: sgrS

[Functional classification]
  KEGG Orthology (KO) > Brite Hierarchies > Protein families: genetic information processing > Messenger RNA biogenesis
  KEGG Orthology (KO) > Brite Hierarchies > RNA family > Non-coding RNAs
  Messenger RNA biogenesis > Prokaryotic type > Bacterial mRNA degradation factors > Other RNA degradation factors > Bacterial Small RNA Regulators
  Non-coding RNAs > Other prokaryotic RNA > Small regulatory RNA

[Genes in model organisms]
  Escherichia coli K-12 MG1655: sgrS

[References]
  Kawamoto H et al. Base-pairing requirement for RNA silencing by a bacterial small RNA and acceleration of duplex formation by Hfq. Mol Microbiol 61:1013-22 (2006) PMID:16859494
